harderoheme III (cpd34761) in ModelSEED biochemistry

formula C35H31FeN4O6, charge -3, mass 659.5; SMILES C=Cc1c(C)c2[n]3c1C=C1C(C)=C(CCC(=O)[O-])C4=[N+]1[Fe-2]31[n]3c(c(C)c(CCC(=O)[O-])c3=CC3=[N+]1C(=C2)C(C)=C3CCC(=O)[O-])=C4; InChIKey UOFMGCJNDRQUIE-RGGAHWMASA-K

MetaCyc CPD-21388; ChEBI 142463

Formed in:
- H2O2 + H+ + Fe-coproporphyrin III => 2 H2O + CO2 + harderoheme III (rxn40878)
Consumed in:
- H2O2 + H+ + harderoheme III => 2 H2O + CO2 + Heme (rxn46211)